Regulon: MOCO_RNA_motif regulon
Species: Moorella thermoacetica ATCC 39073
Database: RegPrecise 3
Biological process: Molybdopterin biosynthesis; Molybdenum homeostasis
Effector: Molybdenum
Regulator family: RF01055
Regulog: MOCO_RNA_motif - Thermoanaerobacterales
Regulator type: RNA regulatory element
Size: 5 genes in 2 operons
Method: comparative genomics reconstruction; positions are relative to the first gene's start codon

Regulated operons:
Operon hydN-aor1
  Element: CCATAAGCGACTTCC... at -266 (score 19.8)
  hydN (Moth_0721): Iron-sulfur cluster-binding protein
  aor1 (Moth_0722): Tungsten-containing aldehyde:ferredoxin oxidoreductase (EC 1.2.7.5)
Operon modA-modB-modC
  Element: ATTGAATAGTCATCT... at -324 (score 94.4)
  modA (Moth_1824): Molybdenum ABC transporter, periplasmic molybdenum-binding protein ModA (TC 3.A.1.8.1)
  modB (Moth_1823): Molybdenum transport system permease protein ModB (TC 3.A.1.8.1)
  modC (Moth_1822): Molybdenum transport ATP-binding protein ModC (TC 3.A.1.8.1)
